Organism: Mus musculus

Receptors in cell-cell communication lists:
1. [this ligand]: listed by CellChatDB v2, ConnectomeDB2025; PCDH signalling; cell-cell contact; PMID 35253643, 32694982, 20679223, 25171406

Ligand: Pcdhgb2